Text mining of the figure suggests these Homo sapiens genes: ADRA1D, GPR162, B3GNT2, NEUROD1, TUBB4B, C1QA, C1QB, C1QC, C1R, C1S

Caption: The causal pathway of DCM is illustrated, as adapted,, in adult-onset DCM. Phase 1 includes two periods, both asymptomatic. In the first period (1A), individuals who harbor rare DCM variants have risk of developing DCM over time. Genetic information identifies the individuals who would benefit from periodic clinical screening to detect early clinical disease. In Phase 1B, DCM can be clinically detected by appropriate imaging studies but remains asymptomatic, evading detection for years unless surveillance clinical screening is undertaken to detect it. In Phase 2, the individual with DCM develops symptoms, most commonly with HF, which triggers a medical evaluation with a diagnosis of HF and the eventual discovery of the underlying DCM. Factors that may diminish or block these causal pathways to DCM or HF are shown in green (A1, B1, C1)); environmental factors could include good nutrition, a low salt diet, low blood pressure, or drug therapy (e.g., angiotensin-converting enzyme inhibitors or β-blockers). Factors that may accelerate the causal pathway to DCM or HF are shown in red (A2, B2); examples include hypertension, alcohol use, or exposure to chemotherapy or other myocardial toxins. Genomic modifiers, both injurious or protective, include rare, low frequency or common variants that could be operative at all points. Detection of a “pre-DCM phenotype” that portends the transition from Phase 1A to Phase 1B could permit earlier introduction of conventional medical therapy in an effort to block the development of DCM. Following the transition to Phase 1B, all efforts need to be made to prolong this phase to avert late phase symptomatic disease in Phase 2.
Paper: The Complex and Diverse Genetic Architecture of Dilated Cardiomyopathy. Ray E. Hershberger, et al. Circ Res. ;128(10):1514-1532. PMC8158434, F1
Pathway figure: Asymptomatic and symptomatic phases of DCM
